IFNL4
Organism: Homo sapiens
Protein name: Interferon lambda-4

Receptors in cell-cell communication lists:
- IFNLR1 (Interferon lambda receptor 1): listed by ConnectomeDB2025, LIANA consensus, NicheNet v2, connectomeDB2020; secreted ligand; PMID 26134097
- IL10RB (Interleukin-10 receptor subunit beta): listed by ConnectomeDB2025, LIANA consensus, NicheNet v2, connectomeDB2020; secreted ligand; PMID 26134097